EC 3.4.24.B4: matrix metalloproteinase-13 (BRENDA) (part 11 of 13)
Reaction: proteolytic degradation of proteins

Source tissue (continued):
- rheumatoid arthritis disease specific synovial fluid (arthritic, from osteoarthritis and rheumatoid arthritis patients, the level of MMP-13 is higher in rheumatoid arthritis than in osteoarthritis samples. MMP-13 levels are highly associated with vascular endothelial growth factor levels in both osteoarthritis and rheumatoid arthritis fluids); Homo sapiens [Kim 2010]
- rheumatoid arthritis disease specific synovial fluid (from healthy persons and rheumatoid arthritis patients, the latter show a higher MMP-13 level); Homo sapiens [Choi 2009]
- salivary gland cancer cell; Homo sapiens [Li 2011]
- salivary gland cancer cell (epithelial-myoepithelial, immunohistochemic determination of MMP-13 and other MMPs, overview. The overall level of MMP-13 is low, thereby the average indices of MMP-13 in epithelial cells are higher than in myoepithelial cells); Homo sapiens [Luukkaa 2009]
- SAS cell; Homo sapiens [Li 2010]
- skin; Ictalurus punctatus [Jiang 2010]
- skin (MMP-13 expression is negligible in the normal unwounded skin at day 0, but it increases on days 1 to 7 upon wounding, diminishes on day 14 and disappears on day 28); Mus musculus [Hattori 2009]
- skin (expression by fibroblasts in adult gingival and in fetal skin wounds characterized by rapid collagen remodeling and scarless healing); Homo sapiens [Toriseva 2006]
- skin cancer cell (high levels of MMP13 mRNA only in malignant squamous epithelium of the skin, while premalignant and benign tumors are mostly negative for MMP13); Homo sapiens [Li 2011]
- skin cancer cell (melanoma and non-melanoma skin cancer); Homo sapiens [Leeman 2002]
- skin fibroblast; Homo sapiens [Hong 2009]
- smooth muscle; Rattus norvegicus [Barmina 1999]
- spleen; Ictalurus punctatus [Jiang 2010]
- squamous cell carcinoma cell (enzyme expression is related to tumor aggresiveness); Homo sapiens [Leeman 2002]
- squamous cell carcinoma cell (induced tumors, stromal MMP13 is associated with vascular endothelial growth factor receptor-2 on endothelial cells in invasive areas. Tumour invasion was downregulated in Mmp13-/- animals. Kinetics of angiogenesis and tumour growth in surface transplants, overview); Mus musculus [Lederle 2010]
- stomach; Ictalurus punctatus [Jiang 2010]
- stromal cell; Homo sapiens [Mak 2009]
- stromal cell (adjacent to breast tumor cancer cells); Homo sapiens [Leeman 2002]
- stromal cell (mesenchymal); Mus musculus, Homo sapiens [Mak 2010]
- SW-1353 cell; Homo sapiens [Giano 2011]
- SW-1353 cell (a chondrosarcoma cell line); Homo sapiens [Tan 2009a]
- SW-1353 cell (chondrosarcoma cell line); Homo sapiens [Leeman 2002]
- SW-620 cell; Homo sapiens [Kumamoto 2009]
- synovial fluid; Homo sapiens, Canis lupus familiaris [Settle 2010]
- synovial fluid (from healthy persons and rheumatoid arthritis patients, the latter show a higher MMP-13 level); Homo sapiens [Choi 2009]
- synovial membrane (expression of MMP13 in the synovial membrane of patients with rheumatoid and osteoarthritis); Homo sapiens [Li 2011]
- synovial tissue (high expression of MMP13 in rheumatoid arthritis synovial tissue); Homo sapiens [Li 2011]
- synoviocyte; Homo sapiens [Fortier 2010]
- synoviocyte (interleukin-1beta-stimulated rheumatoid arthritis fibroblast-like, semi-quantitative RTPCR MMP-13 expression analysis); Homo sapiens [Kim 2009]
- temporomandibular articular disk (nearly all chondrocyte-like cells are immunopositive, whereas fibroblast-like cells and fibrochondrocytes are more rarely labelled); Homo sapiens [Leonardi 2008]
- tendon; Rattus norvegicus [Tsai 2010]
- tibia; Mus musculus [Shimizu 2010]
- trabecular bone; Salmo salar [Wargelius 2010]
- trunk kidney; Ictalurus punctatus [Jiang 2010]
- U-251 cell; Homo sapiens [Lu 2010]
- U-87MG cell; Homo sapiens [Lu 2010]
- UMR-106-01 cell; Rattus norvegicus [Selvamurugan 2009, Shimizu 2010]
- urinary bladder cancer cell; Homo sapiens [Rodriguez Faba 2007]
- uterus; Rattus norvegicus [Barmina 1999, Li 2011]

Post-translational modification:
- glycoprotein (N-glycosylated); Homo sapiens [Knaeuper 1996]
- proteolytic modification (autoactivation); Homo sapiens [Heikkilae 2002]
- proteolytic modification (autoproteolysis resulting in two N-glycosylated 29 kDa fragments and one 27 kDa fragment, processing of enzyme proform via a short-living intermediate form to the active form with Tyr85 at its N-terminus); Homo sapiens [Knaeuper 1997]
- proteolytic modification (cleavage by trypsin is not effective, processing of the 60 kDa procollagenase 3 by stromelysin or by p-aminophenylmercuric acetate to form an intermediate of 50 kDa, further processing by cleavage of the peptide bond Glu84-Tyr85 resuls in the active 48 kDa mature form, overview); Homo sapiens [Knaeuper 1996]
- proteolytic modification (stromelysin-1 can activate the enzyme by cleavage of the Glu57-Leu58 bond of the proform resulting in formation of an intermediate of 50 kDa which is further processed to the 48 kDa active mature form, inactive proform can be activated in 3 different ways: 1. autoproteolytically, 2. via cleavage by several other matrix metalloproteases, 3. in a three-step process using aminophenylmercuric acetate); Homo sapiens [Leeman 2002]
- proteolytic modification (the prodomain of MMP13 determines autoactivation of MMP13 and intracellular degradation of MMP13); Mus musculus, Homo sapiens [Lausch 2009]

Variants:
- MMP-13 downregulation by siRNA; Homo sapiens [Lu 2010]
- MMP13 knockout mice are viable, healthy, and grossly normal. The absence of MMP13, however, delays the endochondral ossification process of skeletal development, knockout phenotype, overview. The mutant mice show hypertrophic chondrocytes within the articular cartilage of trabecular bone that is due to impaired remodeling of the extracellular matrix, and they show reduced apoptosis of the hypertrophic chondrocytes. Tibial cartilage erosion does not progress with time in MMP13 knockout mice; Mus musculus [Li 2011]
- enzyme-null mice show profound defects in growth plate cartilage with markedly increased hyperthrophic domains and delay in indochondrial ossification and formation and vascularization of primary ossification centers. Cartilaginous growth plate abnormalities persist in adult animals and phenocopy defects observed in human hereditary chondrodysplasis; Mus musculus [Inada 2004]
- generation of MMP13 and MMP13/MMP9 knockout mice, that all show delayed wound closure compared to wild-type mice. The rate of re-epithelialization is significantly delayed in MMP-9 KO and MMP-13 KO mice and remarkably delayed in MMP-9/13 double KO mice, phenotype, overview; Mus musculus [Hattori 2009]
- generation of a -148 rat MMP-13 promoter construct and a mutation construct of pGL2-MMP-13 promoter by site-directed mutagenesis. MMP-13 knockout by siRNA in UMR106-01 cells; Rattus norvegicus [Shimizu 2010]
- hypoxia-induced MMP-13 overexpression is antagonized by transfection with antisense oligodeoxynucleotides of c-Fos or c-Jun. Transfection of MMP-13-shRNA markedly antagonizes the proteolysis of ZO-1 induced by hypoxic-conditioned medium; Rattus norvegicus [Lu 2009]
- identification of MMP-13 promoter polymorphisms in severe, generalized chronic periodontitis patients, genotypes and gingival crevicular fluid MMP-13 level with MMP-13 genotype correlation, overview; Homo sapiens [Pirhan 2009]
- identification of mutations in MMP13 as the molecular basis of metaphyseal anadysplasia, MAD, overview. Recessive MAD is caused by homozygous loss of function of either MMP9 or MMP13, whereas dominant MAD is associated with missense mutations in the prodomain of MMP13 that determine autoactivation of MMP13 and intracellular degradation of both MMP13 and MMP9, resulting in a double enzymatic deficiency; Mus musculus [Lausch 2009]
- identification of mutations in MMP13 as the molecular basis of metaphyseal anadysplasia, MAD, overview. Recessive MAD is caused by homozygous loss of function of either MMP9 or MMP13, whereas dominant MAD is associated with missense mutations in the prodomain of MMP13 that determine autoactivation of MMP13 and intracellular degradation of both MMP13 and MMP9, resulting in a double enzymatic deficiency, phenotypes, overview; Homo sapiens [Lausch 2009]
- knockdown of MMP-13 by stable retrotransduction of short hairpin RNA leads to impaired ECM remodeling and suppressed differentiation in conjunction with reduced levels of RUNX-2, beta-catenin, and vascular endothelial growth factor, VEGF; Homo sapiens [Borzi 2010]
- knockdown of MMP13 expression at the tumor-bone interface leads to significant reduction in bone destruction and in the number of activated osteoclasts at the tumor-bone interface; Mus musculus [Nannuru 2010]
- truncated enzyme form comprising the amino acid residues 249-451 shows no triple helicase activity against collagen type I and II; Homo sapiens [Leeman 2002]
- E223A (catalytically inactive); Homo sapiens [Stura 2013]
- F55S (naturally occuring dominant mutation and cloning by site-directed mutagenesis, the mutation is involved in metaphyseal anadysplasia); Homo sapiens [Lausch 2009]
- H213N (naturally occuring recessive mutation and cloning by site-directed mutagenesis, the mutation is involved in metaphyseal anadysplasia); Homo sapiens [Lausch 2009]
- M1K (naturally occuring recessive mutation and cloning by site-directed mutagenesis, the mutation is involved in metaphyseal anadysplasia); Homo sapiens [Lausch 2009]
- M72T (naturally occuring dominant mutation and cloning by site-directed mutagenesis, the mutation is involved in metaphyseal anadysplasia); Homo sapiens [Lausch 2009]

Subunits:
- enzyme domain structure, overview; Homo sapiens [Leeman 2002]
- recombinant catalytic enzyme fragment complexed with a hydroxamic acid inhibitor, NMR structure determination; Homo sapiens [Moy 2000]
- recombinant catalytic enzyme fragment complexed with a non-peptidic sulfonamide, hydroxamic acid inhibitor CGS 27023, NMR structure determination; Homo sapiens [Zhang 2000]
- structure and peptide organization, three-dimensional modeling; Homo sapiens [Gomis-Rueth 1996]
- x * 21000, recombinant His-tagged catalytic domain; Cervus nippon [Zhang 2016]
- x * 25000, SDS-PAGE; Homo sapiens [Zhang 2010]
- x * 60000, proform, SDS-PAGE, x * 50000, intermediate partially processed form, SDS-PAGE, x * 35000, enzyme fragment 249-451, SDS-PAGE, x * 24000, mature enzyme, SDS-PAGE; Homo sapiens [Knaeuper 1997]
- x * 60000, proform, SDS-PAGE, x * 50000, intermediate partially processed form, SDS-PAGE, x * 48000, mature enzyme, SDS-PAGE; Homo sapiens [Knaeuper 1996]
- monomer (1 * 53800, calculated); Homo sapiens [Stura 2013]

Molecular weight:
- 24000 Da (x * 60000, proform, SDS-PAGE, x * 50000, intermediate partially processed form, SDS-PAGE, x * 35000, enzyme fragment 249-451, SDS-PAGE, x * 24000, mature enzyme, SDS-PAGE); Homo sapiens [Knaeuper 1997]
- 25000 Da (x * 25000, SDS-PAGE); Homo sapiens [Zhang 2010]
- 35000 Da (x * 60000, proform, SDS-PAGE, x * 50000, intermediate partially processed form, SDS-PAGE, x * 35000, enzyme fragment 249-451, SDS-PAGE, x * 24000, mature enzyme, SDS-PAGE); Homo sapiens [Knaeuper 1997]
- 43100 Da (analytical untracentrifugation); Homo sapiens [Stura 2013]
- 48000 Da (x * 60000, proform, SDS-PAGE, x * 50000, intermediate partially processed form, SDS-PAGE, x * 48000, mature enzyme, SDS-PAGE); Homo sapiens [Knaeuper 1996]
- 50000 Da (x * 60000, proform, SDS-PAGE, x * 50000, intermediate partially processed form, SDS-PAGE, x * 35000, enzyme fragment 249-451, SDS-PAGE, x * 24000, mature enzyme, SDS-PAGE); Homo sapiens [Knaeuper 1997]
- 50000 Da (x * 60000, proform, SDS-PAGE, x * 50000, intermediate partially processed form, SDS-PAGE, x * 48000, mature enzyme, SDS-PAGE); Homo sapiens [Knaeuper 1996]
- 53800 Da (1 * 53800, calculated); Homo sapiens [Stura 2013]
- 60000 Da (x * 60000, proform, SDS-PAGE, x * 50000, intermediate partially processed form, SDS-PAGE, x * 35000, enzyme fragment 249-451, SDS-PAGE, x * 24000, mature enzyme, SDS-PAGE); Homo sapiens [Knaeuper 1997]
- 60000 Da (x * 60000, proform, SDS-PAGE, x * 50000, intermediate partially processed form, SDS-PAGE, x * 48000, mature enzyme, SDS-PAGE); Homo sapiens [Knaeuper 1996]

pH optimum:
- 7.4 (assay at); Mus musculus, Homo sapiens [Nannuru 2010, Li 2010]
- 7.5 (assay at); Homo sapiens, Rattus norvegicus, Bos taurus, Mus musculus [Baragi 2009, Lu 2010, Yang 2009, Lu 2009]
- 7.6 (assay at); Mus musculus [Lederle 2010]
- 7.8 (assay at); Homo sapiens [Heikkilae 2002]
- 8; Cervus nippon [Zhang 2016]

Temperature optimum:
- 22 °C (assay at room temperature); Homo sapiens, Mus musculus, Rattus norvegicus [Lu 2010, Lederle 2010, Yang 2009, Lu 2009]
- 25 °C (assay at); Homo sapiens [Nuti 2009]
- 37 °C; Cervus nippon [Zhang 2016]
- 37 °C (assay at); Homo sapiens, Mus musculus [Heikkilae 2002, Nannuru 2010, Li 2010]

Thermal stability:
- the recombinant catalytic enzyme fragment complexed with a non-peptidic sulfonamide inhibitor CGS 27023 is stable up to 45°C, denaturation and precipitation occurs at temperatures exceeding 50°C; Homo sapiens [Zhang 2000]
- 30 °C (30 min, stable); Cervus nippon [Zhang 2016]
- 40 °C (30 min, about 80% los of activity); Cervus nippon [Zhang 2016]
- 50 °C (30 min, complete loss of activity); Cervus nippon [Zhang 2016]

Crystal structure:
- a complex of human MMP-13 with bovine TIMP-2 is crystallized using the sitting-drop vapour diffusion method in 100 mM MES (pH 6.5), 200 mM magnesium acetate, 20% (w/v) PEG 8000; Homo sapiens [Maskos 2007]
- comparison of more than 40 X-ray co-crystal structures of the human MMP-13 with bound inhibitors to gain the structural insights such as conserved direct interactions with binding site residues, namely Ala-238, Thr-245 and Thr-247. Docking-based screening of existing drugs and binding free-energy calculation suggests eltrombopag, cilostazol and domperidone as potential MMP-13 inhibitors; Homo sapiens [Satish Kumar 2019]
- crystal structures of catalytically inactive full-length MMP-13 mutant E223A in complex with peptides of 14-26 amino acids derived from the cleaved prodomain during activation. Peptides are bound to the active site of the enzyme by forming an extended beta-strand with Glu40 or Tyr46 inserted into the S1' specificity pocket; Homo sapiens [Stura 2013]
- enzyme catalytic domain in complex with inhibitor N,N'-bis(pyridin-3-ylmethyl)pyrimidine-4,6-dicarboxamide, N,N'-bis(3-methylbenzyl)pyrimidine-4,6-dicarboxamide or N,N'-bis(4-fluoro-3-methylbenzyl)pyrimidine-4,6-dicarboxamide; Homo sapiens [Engel 2005]
- enzyme complexed with a hydroxamate inhibitor, hanging-drop vapour diffusion method, 17 mg/ml protein in 10 mM HEPES, pH 7.5, with ammonium sufate to saturation, 18°C, 60 days, X-ray diffraction structure determination at 2.0 A resolution, and analysis; Mus musculus [Botos 1999]
- hanging drop vapor diffusion method, using 10% (w/v) PEG4000, 1 M ammonium formate, and 100 mM Tris, pH 8.0; Homo sapiens [Taylor 2011]
- in complex with inhibitor SM-25453, comparison with structure of EC 3.4.24.17 with inhibitor; Homo sapiens [Kohno 2006]
- molecular dynamics simulations and multiway explorative data analysis on MMP13 complexed with Marimastat and two cis-1(S)2(R)-amino-2-indanol ligands, and comparison with proteases ADAMTS4, ADAMTS5. Determinant characteristics for ligand binding and selectivity among the three enzymes are to be found in the different protein conformation flexibility; Homo sapiens [Filomia 2012]
- molecular modeling of binding of homochiral (3S,3S)-astaxanthin to enzyme; Homo sapiens [Bikadi 2006]
- recombinant enzyme, hanging-drop vapour diffusion method, 20 mM Tris-HCl, pH 7.3, 5 mM CaCl2, 300 mM NaCl, addition of 1 M ammonium sulfate solution, pH 9.0, equilibrated against ammonium sulfate at 1.2 M, 20°C, 1 week, X-ray structure determination at 2.7 A resolution and analyis of the C-terminal haemopexin-like domain; Homo sapiens [Gomis-Rueth 1996]
- X-ray crystal structure of MMP-13 complexed with inhibitor; Homo sapiens, Rattus norvegicus [Monovich 2009]

Cloning:
- a fragment of human MMP-13 corresponding to residues 104-274 is expressed in Escherichia coli BL21(DE3) cells; Homo sapiens [Taylor 2011]
- activation by aminophenylmercuric acetate, expression of procollagenase 3 and a C-terminal truncated form of procollagenase 3 comprising amino acid residues 249-451 in mouse myeloma cells, secretion to the cell culture medium; Homo sapiens [Knaeuper 1997]
- DNA and amino acid sequence determination and analysis, quantitative RT-PCR analysis expression analysis, overview. Phylogenetic analysis; Ictalurus punctatus [Jiang 2010]
- expressed in C3H10T1/2 cells; Rattus norvegicus [Selvamurugan 2009]
- expression in Escherichia coli; Homo sapiens, Cervus nippon [Zhang 2015, Zhang 2016]
- expression of a truncated enzyme in Escherichia coli BL21(DE3); Homo sapiens [Zhang 2000]
- expression of procollagenase 3 in NSO mouse myeloma cells, secretion to the medium; Homo sapiens [Knaeuper 1996]
- expression of the catalytic enzyme fragment in Escherichia coli BL21(DE3); Homo sapiens [Moy 2000]
- expression of wild-type and mutant MMP13 in HEK-293 cells; Homo sapiens [Lausch 2009]
- HEK-293-EBNA cells; Homo sapiens [Zhang 2010]
- matrix metalloproteinase gene MMP13 and the antiapoptotic genes Birc2, cIAP1, and Birc3, cIAP2, form an amplicon located on chromosome 11q22, and show elevated expression in osteosarcomas; Homo sapiens [Ma 2009]
- matrix metalloproteinase gene MMP13 and the antiapoptotic genes Birc2, cIAP1, and Birc3, cIAP2, form an amplicon located on chromosome 9A1, and show elevated expression in osteosarcomas; Mus musculus [Ma 2009]
- MMP-13 expression analysis by semi-quantitative RTPCR; Homo sapiens [Kim 2009]
- MMP-13 expression and promoter activity analysis, overview; Homo sapiens [Ziegler 2010]
- MMP-13 quantitative real-time PCR expression analysis, overview; Homo sapiens [Ansell 2009]
- MMP-13 real-time PCR expression analysis, overview; Homo sapiens [Borzi 2010, Long 2010]
- MMP-13 real-time RT-PCR expression analysis, overview; Homo sapiens [Tabuchi 2009]
- MMP-13 RT-PCR expression analysis, overview; Homo sapiens [Ahmad 2009b]
- MMP13 real-time RT-PCR expression analysis; Homo sapiens [Mak 2009]
- overexpression in Escherichia coli BL21(DE3); Homo sapiens, Mus musculus [Deng 2000, Botos 1999]
- quantitative real-time PCR MMP-13 expression analysis; Homo sapiens [Tan 2009b]
- real-time PCR MPP-13 expression analysis, overview; Salmo salar [Wargelius 2010]
- real-time quantitative PCR MMP-13 expression analysis; Homo sapiens [Rasheed 2009]
- real-time quantitative PCR MMP-13 expression analysis, overview; Homo sapiens, Rattus norvegicus [Kimura 2009]
- realtime RT-PCR MMP13 expression analysis, overview; Mus musculus [Lederle 2010]
- reverse transcription-PCR expression analysis of MMP13 in wild-type and mutant mice, overview; Mus musculus [Hattori 2009]

References:
[Heikkilae 2002] Heikkilae, P.; Teronen, O.; Moilanen, M.; Konttinen, Y.T.; Hanemaaijer, R.; Laitinen, M.; Maisi, P.; van der Pluijm, G.; Bartlett, J.D.; Salo, T.; Sorsa, T. Bisphosphonates inhibit stromelysin-1 (MMP-3), matrix metalloelastase (MMP-12), collagenase-3 (MMP-13) and enamelysin (MMP-20), but not urokinase-type plasminogen activator, and diminish invasion and migration of human malignant and endothelial cell lines (2002), Anticancer Drugs, 13, 245-254.
[Leeman 2002] Leeman, M.F.; Curran, S.; Murray, G.I. The structure, regulation, and function of human matrix metalloproteinase-13 (2002), Crit. Rev. Biochem. Mol. Biol., 37, 149-166.
[Knaeuper 1996] Knaeuper, V.; Lopez-Otin, C.; Smith, B.; Knight, G.; Murphy, G. Biochemical characterization of human collagenase-3 (1996), J. Biol. Chem., 271, 1544-1550.
[Knaeuper 1997] Knaeuper, V.; Cowell, S.; Smith, B.; Lopez-Otin, C.; O'Shea, M.; Morris, H.; Zardi, L.; Murphy, G. The role of the C-terminal domain of human collagenase-3 (MMP-13) in the activation of procollagenase-3, substrate specificity, and tissue inhibitor of metalloproteinase interaction (1997), J. Biol. Chem., 272, 7608-7616.
[Barmina 1999] Barmina, O.Y.; Walling, H.W.; Fiacco, G.J.; Freije, J.M.; Lopez-Otin, C.; Jeffrey, J.J.; Partridge, N.C. Collagenase-3 binds to a specific receptor and requires the low density lipoprotein receptor-related protein for internalization (1999), J. Biol. Chem., 274, 30087-30093.
[Deng 2000] Deng, S.J.; Bickett, D.M.; Mitchell, J.L.; Lambert, M.H.; Blackburn, R.K.; Carter, H.L., 3rd; Neugebauer, J.; Pahel, G.; Weiner, M.P.; Moss, M.L. Substrate specificity of human collagenase 3 assessed using a phage-displayed peptide library (2000), J. Biol. Chem., 275, 31422-31427.
[Gomis-Rueth 1996] Gomis-Rueth, F.X.; Gohlke, U.; Betz, M.; Knauper, V.; Murphy, G.; Lopez-Otin, C.; Bode, W. The helping hand of collagenase-3 (MMP-13): 2.7 A crystal structure of its C-terminal haemopexin-like domain (1996), J. Mol. Biol., 264, 556-566.
[Botos 1999] Botos, I.; Meyer, E.; Swanson, S.M.; Lemaitre, V.; Eeckhout, Y.; Meyer, E.F. Structure of recombinant mouse collagenase-3 (MMP-13) (1999), J. Mol. Biol., 292, 837-844.
[Zhang 2000] Zhang, X.; Gonnella, N.C.; Koehn, J.; Pathak, N.; Ganu, V.; Melton, R.; Parker, D.; Hu, S.I.; Nam, K.Y. Solution structure of the catalytic domain of human collagenase-3 (MMP-13) complexed to a potent non-peptidic sulfonamide inhibitor: binding comparison with stromelysin-1 and collagenase-1 (2000), J. Mol. Biol., 301, 513-524.
[Moy 2000] Moy, F.J.; Chanda, P.K.; Chen, J.M.; Cosmi, S.; Edris, W.; Levin, J.I.; Powers, R. High-resolution solution structure of the catalytic fragment of human collagenase-3 (MMP-13) complexed with a hydroxamic acid inhibitor (2000), J. Mol. Biol., 302, 671-689.
[Kohno 2006] Kohno, T.; Hochigai, H.; Yamashita, E.; Tsukihara, T.; Kanaoka, M. Crystal structures of the catalytic domain of human stromelysin-1 (MMP-3) and collagenase-3 (MMP-13) with a hydroxamic acid inhibitor SM-25453 (2006), Biochem. Biophys. Res. Commun., 344, 315-322.
[Bikadi 2006] Bikadi, Z.; Hazai, E.; Zsila, F.; Lockwood, S.F. Molecular modeling of non-covalent binding of homochiral (3S,3S)-astaxanthin to matrix metalloproteinase-13 (MMP-13) (2006), Bioorg. Med. Chem., 14, 5451-5458.
[Engel 2005] Engel, C.K.; Pirard, B.; Schimanski, S.; Kirsch, R.; Habermann, J.; Klingler, O.; Schlotte, V.; Weithmann, K.U.; Wendt, K.U. Structural basis for the highly selective inhibition of MMP-13 (2005), Chem. Biol., 12, 181-189.
[Toriseva 2006] Toriseva, M.J.; Ala-Aho, R.; Karvinen, J.; Baker, A.H.; Marjomaeki, V.S.; Heino, J.; Kaehaeri, V.M. Collagenase-3 (MMP-13) enhances remodeling of three-dimensional collagen and promotes survival of human skin fibroblasts (2006), J. Invest. Dermatol., 127, 49-59.
[Inada 2004] Inada, M.; Wang, Y.; Byrne, M.H.; Rahman, M.U.; Miyaura, C.; Lopez-Otin, C.; Krane, S.M. Critical roles for collagenase-3 (Mmp13) in development of growth plate cartilage and in endochondral ossification (2004), Proc. Natl. Acad. Sci. USA, 101, 17192-17197.
[Leonardi 2008] Leonardi, R.; Loreto, C.; Barbato, E.; Caltabiano, R.; Lombardo, C.; Musumeci, G.; Muzio, L.L. MMP-13 (collagenase 3) localization in human temporomandibular joint discs with internal derangement (2008), Acta Histochem., 110, 314-318.
[Maskos 2007] Maskos, K.; Lang, R.; Tschesche, H.; Bode, W. Flexibility and variability of TIMP binding: X-ray structure of the complex between collagenase-3/MMP-13 and TIMP-2 (2007), J. Mol. Biol., 366, 1222-1231.
[Rodriguez Faba 2007] Rodriguez Faba, O.; Fernandez Gomez, J.M.; Palou Redorta, J.; Escaf Barmadah, S.; Vizoso, F.; Villavicencio Mavrich, H. Significance of collagenase 3 (matrix metalloproteinase 13) in invasive bladder cancer: correlation with pathological parameters (2007), Urol. Int., 78, 140-144.
[Monovich 2009] Monovich, L.G.; Tommasi, R.A.; Fujimoto, R.A.; Blancuzzi, V.; Clark, K.; Cornell, W.D.; Doti, R.; Doughty, J.; Fang, J.; Farley, D.; Fitt, J.; Ganu, V.; Goldberg, R.; Goldstein, R.; Lavoie, S.; Kulathila, R.; Macchia, W.; Parker, D.T.; Melton, R.; OByrne, E.; Pastor, G.; Pellas, T.; Quadros, E.; Reel, N. Discovery of potent, selective, and orally active carboxylic acid based inhibitors of matrix metalloproteinase-13 (2009), J. Med. Chem., 52, 3523-3538.
[Luukkaa 2009] Luukkaa, H.; Klemi, P.; Leivo, I.; Maekitie, A.A.; Irish, J.; Gilbert, R.; Perez-Ordonez, B.; Hirsimaeki, P.; Vahlberg, T.; Kivisaari, A.; Kaehaeri, V.M.; Grenman, R. Expression of matrix metalloproteinase-1, -7, -9, -13, Ki-67, and HER-2 in epithelial-myoepithelial salivary gland cancer (2009), Head Neck, 32, 1019-1027.
[Tsai 2010] Tsai, W.C.; Hsu, C.C.; Chang, H.N.; Lin, Y.C.; Lin, M.S.; Pang, J.H. Ibuprofen upregulates expressions of matrix metalloproteinase-1, -8, -9, and -13 without affecting expressions of types I and III collagen in tendon cells (2010), J. Orthop. Res., 28, 487-491.
[Ansell 2009] Ansell, A.; Jerhammar, F.; Ceder, R.; Grafstroem, R.; Grenman, R.; Roberg, K. Matrix metalloproteinase-7 and -13 expression associate to cisplatin resistance in head and neck cancer cell lines (2009), Oral Oncol., 45, 866-871.
[Lausch 2009] Lausch, E.; Keppler, R.; Hilbert, K.; Cormier-Daire, V.; Nikkel, S.; Nishimura, G.; Unger, S.; Spranger, J.; Superti-Furga, A.; Zabel, B. Mutations in MMP9 and MMP13 determine the mode of inheritance and the clinical spectrum of metaphyseal anadysplasia (2009), Am. J. Hum. Genet., 85, 168-178.
[Hattori 2009] Hattori, N.; Mochizuki, S.; Kishi, K.; Nakajima, T.; Takaishi, H.; DArmiento, J.; Okada, Y. MMP-13 plays a role in keratinocyte migration, angiogenesis, and contraction in mouse skin wound healing (2009), Am. J. Pathol., 175, 533-546.
[Choi 2009] Choi, H.M.; Lee, Y.A.; Lee, S.H.; Hong, S.J.; Hahm, D.H.; Choi, S.Y.; Yang, H.I.; Yoo, M.C.; Kim, K.S. Adiponectin may contribute to synovitis and joint destruction in rheumatoid arthritis by stimulating vascular endothelial growth factor, matrix metalloproteinase-1, and matrix metalloproteinase-13 expression in fibroblast-like synoviocytes more than proinflammatory mediators (2009), Arthritis Res. Ther., 11, R161.
[Rasheed 2009] Rasheed, Z.; Anbazhagan, A.N.; Akhtar, N.; Ramamurthy, S.; Voss, F.R.; Haqqi, T.M. Green tea polyphenol epigallocatechin-3-gallate inhibits advanced glycation end product-induced expression of tumor necrosis factor-alpha and matrix metalloproteinase-13 in human chondrocytes (2009), Arthritis Res. Ther., 11, R71.
[Baragi 2009] Baragi, V.M.; Becher, G.; Bendele, A.M.; Biesinger, R.; Bluhm, H.; Boer, J.; Deng, H.; Dodd, R.; Essers, M.; Feuerstein, T. et al. A new class of potent matrix metalloproteinase 13 inhibitors for potential treatment of osteoarthritis: Evidence of histologic and clinical efficacy without musculoskeletal toxicity in rat models (2009), Arthritis Rheum., 60, 2008-2018.
[Borzi 2010] Borzi, R.M.; Olivotto, E.; Pagani, S.; Vitellozzi, R.; Neri, S.; Battistelli, M.; Falcieri, E.; Facchini, A.; Flamigni, F.; Penzo, M.; Platano, D.; Santi, S.; Facchini, A.; Marcu, K.B. Matrix metalloproteinase 13 loss associated with impaired extracellular matrix remodeling disrupts chondrocyte differentiation by concerted effects on multiple regulatory factors (2010), Arthritis Rheum., 62, 2370-2381.
[Settle 2010] Settle, S.; Vickery, L.; Nemirovskiy, O.; Vidmar, T.; Bendele, A.; Messing, D.; Ruminski, P.; Schnute, M.; Sunyer, T. Cartilage degradation biomarkers predict efficacy of a novel highly selective matrix metalloproteinase 13 inhibitor in a dog model of osteoarthritis: Multivariate analysis confirmed that modulation of type II collagen aggrecan degradation peptides paralle (2010), Arthritis Rheum., 62, 3006-3015.
[Lu 2010] Lu, D.Y.; Leung, Y.M.; Cheung, C.W.; Chen, Y.R.; Wong, K.L. Glial cell line-derived neurotrophic factor induces cell migration and matrix metalloproteinase-13 expression in glioma cells (2010), Biochem. Pharmacol., 80, 1201-1209.
[Ziegler 2010] Ziegler, N.; Alonso, A.; Steinberg, T.; Woodnutt, D.; Kohl, A.; Muessig, E.; Schulz, S.; Tomakidi, P. Mechano-transduction in periodontal ligament cells identifies activated states of MAP-kinases p42/44 and p38-stress kinase as a mechanism for MMP-13 expression (2010), BMC Cell Biol., 11, 10.
[Mak 2009] Mak, I.W.; Cowan, R.W.; Popovic, S.; Colterjohn, N.; Singh, G.; Ghert, M. Upregulation of MMP-13 via Runx2 in the stromal cell of Giant Cell Tumor of bone (2009), Bone, 45, 377-386.
[Ma 2009] Ma, O.; Cai, W.W.; Zender, L.; Dayaram, T.; Shen, J.; Herron, A.J.; Lowe, S.W.; Man, T.K.; Lau, C.C.; Donehower, L.A. MMP13, Birc2 (cIAP1), and Birc3 (cIAP2), amplified on chromosome 9, collaborate with p53 deficiency in mouse osteosarcoma progression (2009), Cancer Res., 69, 2559-2567.
[Nannuru 2010] Nannuru, K.C.; Futakuchi, M.; Varney, M.L.; Vincent, T.M.; Marcusson, E.G.; Singh, R.K. Matrix metalloproteinase (MMP)-13 regulates mammary tumor-induced osteolysis by activating MMP9 and transforming growth factor-beta signaling at the tumor-bone interface (2010), Cancer Res., 70, 3494-3504.
[Tan 2009a] Tan, T.W.; Yang, W.H.; Lin, Y.T.; Hsu, S.F.; Li, T.M.; Kao, S.T.; Chen, W.C.; Fong, Y.C.; Tang, C.H. Cyr61 increases migration and MMP-13 expression via alphavbeta3 integrin, FAK, ERK and AP-1-dependent pathway in human chondrosarcoma cells (2009), Carcinogenesis, 30, 258-268.
[Lederle 2010] Lederle, W.; Hartenstein, B.; Meides, A.; Kunzelmann, H.; Werb, Z.; Angel, P.; Mueller, M.M. MMP13 as a stromal mediator in controlling persistent angiogenesis in skin carcinoma (2010), Carcinogenesis, 31, 1175-1184.
[Jiang 2010] Jiang, Y.; Abernathy, J.W.; Peatman, E.; Liu, H.; Wang, S.; Xu, D.H.; Kucuktas, H.; Klesius, P.; Liu, Z. Identification and characterization of matrix metalloproteinase-13 sequence structure and expression during embryogenesis and infection in channel catfish (Ictalurus punctatus) (2010), Dev. Comp. Immunol., 34, 590-597.
[Kim 2009] Kim, K.S.; Oh, d.a..H.; Choi, H.M.; Bang, J.S.; Ryu, C.J.; Kim, J.H.; Yoo, M.C.; Yang, H.I. Pyrrolidine dithiocarbamate, a NF-kappaB inhibitor, upregulates MMP-1 and MMP-13 in IL-1beta-stimulated rheumatoid arthritis fibroblast-like synoviocytes (2009), Eur. J. Pharmacol., 613, 167-175.
[Selvamurugan 2009] Selvamurugan, N.; Shimizu, E.; Lee, M.; Liu, T.; Li, H.; Partridge, N.C. Identification and characterization of Runx2 phosphorylation sites involved in matrix metalloproteinase-13 promoter activation (2009), FEBS Lett., 583, 1141-1146.
[Mak 2010] Mak, I.W.; Seidlitz, E.P.; Cowan, R.W.; Turcotte, R.E.; Popovic, S.; Wu, W.C.; Singh, G.; Ghert, M. Evidence for the role of matrix metalloproteinase-13 in bone resorption by giant cell tumor of bone (2010), Hum. Pathol., 41, 1320-1329.
[Kumamoto 2009] Kumamoto, K.; Fujita, K.; Kurotani, R.; Saito, M.; Unoki, M.; Hagiwara, N.; Shiga, H.; Bowman, E.D.; Yanaihara, N.; Okamura, S.; Nagashima, M.; Miyamoto, K.; Takenoshita, S.; Yokota, J.; Harris, C.C. ING2 is upregulated in colon cancer and increases invasion by enhanced MMP13 expression (2009), Int. J. Cancer, 125, 1306-1315.
[Wargelius 2010] Wargelius, A.; Fjelldal, P.; Grini, A.; Gil-Martens, L.; Kvamme, B.; Hansen, T. MMP-13 (Matrix MetalloProteinase 13) expression might be an indicator for increased ECM remodeling and early signs of vertebral compression in farmed Atlantic salmon (Salmo salar L.) (2010), J. Appl. Ichthyol., 26, 366-371.
[Yang 2009] Yang, C.M.; Hsieh, H.L.; Yao, C.C.; Hsiao, L.D.; Tseng, C.P.; Wu, C.B. Protein kinase C-delta transactivates platelet-derived growth factor receptor-alpha in mechanical strain-induced collagenase 3 (matrix metalloproteinase-13) expression by osteoblast-like cells (2009), J. Biol. Chem., 284, 26040-26050.
[Shimizu 2010] Shimizu, E.; Selvamurugan, N.; Westendorf, J.J.; Olson, E.N.; Partridge, N.C. HDAC4 represses matrix metalloproteinase-13 transcription in osteoblastic cells, and parathyroid hormone controls this repression (2010), J. Biol. Chem., 285, 9616-9626.
[Tan 2009b] Tan, T.W.; Lai, C.H.; Huang, C.Y.; Yang, W.H.; Chen, H.T.; Hsu, H.C.; Fong, Y.C.; Tang, C.H. CTGF enhances migration and MMP-13 up-regulation via alphanybeta3 integrin, FAK, ERK, and NF-kappaB-dependent pathway in human chondrosarcoma cells (2009), J. Cell. Biochem., 107, 345-356.
[Lu 2009] Lu, D.Y.; Yu, W.H.; Yeh, W.L.; Tang, C.H.; Leung, Y.M.; Wong, K.L.; Chen, Y.F.; Lai, C.H.; Fu, W.M. Hypoxia-induced matrix metalloproteinase-13 expression in astrocytes enhances permeability of brain endothelial cells (2009), J. Cell. Physiol., 220, 163-173.
[Pirhan 2009] Pirhan, D.; Atilla, G.; Emingil, G.; Tervahartiala, T.; Sorsa, T.; Berdeli, A. MMP-13 promoter polymorphisms in patients with chronic periodontitis: effects on GCF MMP-13 levels and outcome of periodontal therapy (2009), J. Clin. Periodontol., 36, 474-481.
[Hong 2009] Hong, H.; Park, Y.K.; Choi, M.S.; Ryu, N.H.; Song, D.K.; Suh, S.I.; Nam, K.Y.; Park, G.Y.; Jang, B.C. Differential down-regulation of COX-2 and MMP-13 in human skin fibroblasts by glucosamine-hydrochloride (2009), J. Dermatol. Sci., 56, 43-50.
[Nuti 2009] Nuti, E.; Casalini, F.; Avramova, S.I.; Santamaria, S.; Cercignani, G.; Marinelli, L.; La Pietra, V.; Novellino, E.; Orlandini, E.; Nencetti, S.; Tuccinardi, T.; Martinelli, A.; Lim, N.H.; Visse, R.; Nagase, H.; Rossello, A. N-O-isopropyl sulfonamido-based hydroxamates: design, synthesis and biological evaluation of selective matrix metalloproteinase-13 inhibitors as potential therapeutic agents for osteoarthritis (2009), J. Med. Chem., 52, 4757-4773.
[Fortier 2010] Fortier, L.A.; Motta, T.; Greenwald, R.A.; Divers, T.J.; Mayr, K.G. Synoviocytes are more sensitive than cartilage to the effects of minocycline and doxycycline on IL-1alpha and MMP-13-induced catabolic gene responses (2010), J. Orthop. Res., 28, 522-528.
[Tabuchi 2009] Tabuchi, S.; Sakuta, T.; Oyama, T.; Tokuda, M.; Tatsuyama, S.; Kajihara, T.; Nagaoka, S.; Beppu, M.; Sugihara, K.; Ikebe, T.; Shirasuna, K.; Torii, M. Runt-related gene 2 is involved in the inhibition of matrix metalloproteinase-13 expression by roxithromycin in human gingival epithelial cell cultures (2009), J. Periodontal Res., 44, 283-288.
[Kimura 2009] Kimura, H.; Yukitake, H.; Suzuki, H.; Tajima, Y.; Gomaibashi, K.; Morimoto, S.; Funabashi, Y.; Yamada, K.; Takizawa, M. The chondroprotective agent ITZ-1 inhibits interleukin-1beta-induced matrix metalloproteinase-13 production and suppresses nitric oxide-induced chondrocyte death (2009), J. Pharmacol. Sci., 110, 201-211.
[Li 2011] Li, J.J.; Johnson, A.R. Selective MMP13 inhibitors (2011), Med. Res. Rev., 31, 863-894.
[Ahmad 2009b] Ahmad, R.; El Mabrouk, M.; Sylvester, J.; Zafarullah, M. Human osteoarthritic chondrocytes are impaired in matrix metalloproteinase-13 inhibition by IFN-gamma due to reduced IFN-gamma receptor levels (2009), Osteoarthritis Cartilage, 17, 1049-1055.
[Long 2010] Long, D.L.; Loeser, R.F. p38gamma mitogen-activated protein kinase suppresses chondrocyte production of MMP-13 in response to catabolic stimulation (2010), Osteoarthritis Cartilage, 18, 1203-1210.
[Kim 2010] Kim, K.S.; Choi, H.M.; Lee, Y.A.; Choi, I.A.; Lee, S.H.; Hong, S.J.; Yang, H.I.; Yoo, M.C. Expression levels and association of gelatinases MMP-2 and MMP-9 and collagenases MMP-1 and MMP-13 with VEGF in synovial fluid of patients with arthritis (2010), Rheumatol. Int., 31, 543-547.
[Li 2010] Li, C.H.; Cheng, Y.W.; Liao, P.L.; Yang, Y.T.; Kang, J.J. Chloramphenicol causes mitochondrial stress, decreases ATP biosynthesis, induces matrix metalloproteinase-13 expression, and solid-tumor cell invasion (2010), Toxicol. Sci., 116, 140-150.
[Giano 2011] Giano, M.C.; Pochan, D.J.; Schneider, J.P. Controlled biodegradation of self-assembling beta-hairpin peptide hydrogels by proteolysis with matrix metalloproteinase-13 (2011), Biomaterials, 32, 6471-6477.
[Zhang 2010] Zhang, L.; Yang, M.; Yang, D.; Cavey, G.; Davidson, P.; Gibson, G. Molecular interactions of MMP-13 C-terminal domain with chondrocyte proteins (2010), Connect. Tissue Res., 51, 230-239.
[Taylor 2011] Taylor, S.J.; Abeywardane, A.; Liang, S.; Muegge, I.; Padyana, A.K.; Xiong, Z.; Hill-Drzewi, M.; Farmer, B.; Li, X.; Collins, B.; Li, J.X.; Heim-Riether, A.; Proudfoot, J.; Zhang, Q.; Goldberg, D.; Zuvela-Jelaska, L.; Zaher, H.; Li, J.; Farrow, N.A. Fragment-based discovery of indole inhibitors of matrix metalloproteinase-13 (2011), J. Med. Chem., 54, 8174-8187.
[Stura 2013] Stura, E.A.; Visse, R.; Cuniasse, P.; Dive, V.; Nagase, H. Crystal structure of full-length human collagenase 3 (MMP-13) with peptides in the active site defines exosites in the catalytic domain (2013), FASEB J., 27, 4395-4405.
[Filomia 2012] Filomia, F.; Saxena, P.; Durante, C.; De Rienzo, F.; Cocchi, M.; Menziani, M. Computational insights into ADAMTS4, ADAMTS5 and MMP13 inhibitor selectivity (2012), Mol. Inform., 31, 421-430.
[Satish Kumar 2019] Satish Kumar, K.; Velayutham, R.; Roy, K.K. A systematic computational analysis of human matrix metalloproteinase 13 (MMP-13) crystal structures and structure-based identification of prospective drug candidates as MMP-13 inhibitors repurposable for osteoarthritis (2019), J. Biomol. Struct. Dyn., 12, 1-13 .
[Zhang 2015] Zhang, R.; Zhang, L.; Li, C.; Chen, B.; Li, Q.; Fang, X.; Shen, Y. Refolding of recombinant histidine-tagged catalytic domain of MMP-13 from escherichia coli with ion-exchange chromatography for higher bioactivity (2015), J. Liq. Chromatogr. Relat. Technol., 38, 561-568 .
[Zhang 2016] Zhang, X.; Wang, J.; Liu, M.; Wang, S.; Zhang, H.; Zhao, Y. Cloning, expression, purification, and characterization of the catalytic domain of sika deer MMP-13 (2016), Protein Expr. Purif., 127, 16-21 .